ADK: innate immunity interactions
Curated in InnateDB. Organism: Homo sapiens.

- EGR1 interacts with ADK (physical association; ADK dna). chromatin immunoprecipitation assay, prostate cancer cell line, PMID 19032775